Kinetic measurements of one enzymatic reaction
Mycobacterium bovis: alcohol dehydrogenase (NADP+) (EC 1.1.1.2), adhC (P0A4X1). Source: Overexpression, purification and characterization of Mycobacterium bovis BCG alcohol dehydrogenase (PMID 10336611).
  - forward direction; rate law Michaelis-Menten; recombinant; pH 7.3, 22 °C; Km(4-Hydroxybenzaldehyde) 1.7e-05 ± 1e-06 M, kcat/Km(4-Hydroxybenzaldehyde) 5.3e+04 M^-1 s^-1, concentration(NADPH) 0.00025 M, kcat 0.9 ± 0.2 s^-1

Reaction: H+ + NADPH + 4-Hydroxybenzaldehyde <-> NADP+ + p-Hydroxybenzyl alcohol (SABIO-RK)